Regulon: VMS1 regulon
Species: Saccharomyces cerevisiae S288c
Database: YEASTRACT+
Systematic name: YDR049W
Product: Vms1p
Targets: 185 genes: 0 with DNA binding evidence, 185 with expression evidence, 0 with both
Sign: positive means that the factor raises the gene's expression

Microarray analysis - WT vs TF Deletion (indirect evidence; Reimand 2010, PMID 20385592). Strain BY4741; S288C; R1158. Condition: Standard YPD conditions Dataset ewxtracted from The Longhorn Array Database (LAD). Transcription factor gene deletion. Genes negatively regulated (57):
PHO5, AAG1, DFP3, HSP30, STP4, BSC1, SPR28, PHM6, YDR344C, CNN1, ZRT1, MDM34, COX4, GTS1, OLE1, YGL039W, YGR126W, CAF130, TPO2, YGR139W, YGR151C, RPB3, NRE1, POL32, YJU2,
SFK1, SSL1, ASP3-1, ASP3-2, YLR297W, TAF8, PML39, YAP1, SPO20, MSS1, RCH1, ARG80, YPK2, GAT2, NDE1, YIM2, YMR181C, AQR1, ARE2, YNR066C, YNR071C, COS10, IZH4, IZH2, MPD1,
YOR338W, RPA43, FRE3, NIP7, CIP1, CTR1, YRO2

Microarray analysis - WT vs TF Deletion (indirect evidence; Reimand 2010, PMID 20385592). Strain BY4741; S288C; R1158. Condition: Standard YPD conditions Dataset ewxtracted from The Longhorn Array Database (LAD). Transcription factor gene deletion. Genes positively regulated (128):
OPY1, LDH1, MRPS5, WHI4, HEM3, GGC1, DHH1, RDI1, PCL2, PHO2, SNQ2, GCV1, INO2, UME6, CHL4, RRP45, PHO92, SMB1, VHR2, YFL068W, CDC14, SMC2, QCR6, OSW7, ERJ5,
RMD9, USE1, MPS2, AFT1, CDH1, MCY1, TIM21, SCM4, MUP1, YGR117C, CLC1, CWC22, ERG11, ARG4, IPI1, YHS7, YCK1, CRP1, SKN7, UBP7, MET30, DSN1, PIR5, LSM1, MTC1,
ASF1, GZF3, IME1, NNF1, FAT3, DBR1, RAD27, YKL111C, TFA1, HCS1, PRP40, OSH6, SIS2, MTD1, YLL032C, RTT109, MLO50, IOC2, ICT1, TOS4, HCR1, BUD8, PDP3, DAT1, YOX1,
CDC5, NUP116, MOT3, YMR075C-A, FDO1, SPT21, GCV2, CLN1, ERG8, TAF7, FCP1, ZIM17, STB1, PCL1, SEC21, RHO5, OCA1, MCH4, MSH2, ATG19, PET127, HST3, BUB3, STI1, EXO1,
SGO1, CDC21, UFE1, VAM3, SLK19, BFR1, TRE2, FAA1, FRT1, MSC6, SCP1, VPS30, PEX25, CWC27, TIM50, LGE1, SWI1, YPR014C, SEC8, AXL1, KRE6, MET16, YPR197C, RFA1, TEL1,
IAI11, ETR1, GYP6
